A compound

[Properties]
Formula: C15H26N2
Exact mass: 234.2096
Mol weight: 234.38

The compound described above: Genisteine
KEGG compound C17418
Also called: Genisteine-alkaloid; alpha-Isosparteine

[Cross-references]
CAS: 446-95-7
PubChem: 96023768
ChEBI: 81074
KNApSAcK: C00007681 C00007682
NIKKAJI: J11.379D
